Relations of Homo sapiens ARHGAP8 in PhosphoSitePlus, through Pathway Commons

ARHGAP8 has its phosphorylation controlled by MAPK8 [PMID 21983960, 22617229, 23312004, 24719451, 27251275, 28092672].